Thermodynamics of the reactions of 2-dehydro-3-deoxy-L-pentonate aldolase (EC 4.1.2.18), NIST TECRDB

2-dehydro-3-deoxy-D-fuconate(aq) = pyruvate(aq) + (S)-lactaldehyde(aq)
  Dahms A.S.; Anderson R.L.; J. Biol. Chem.; 247 2238 (1972). Method: enzymatic assay and spectrophotometry. Buffer: Hepes (0.012 mol dm-3).
  - K' 0.00012, T 301.15 K, pH 7.5, rating B
2-dehydro-3-deoxy-L-pentonate(aq) = pyruvate(aq) + glycolaldehyde(aq)
  Dahms A.S.; Anderson R.L.; Biochem. Biophys. Res. Comm.; 36 809 (1969). Method: enzymatic assay and spectrophotometry. Buffer: Hepes (0.015 mol dm-3).
  - K' 0.00037, T 301.15 K, pH 7.4, rating B